Causal activity model. Organism: Homo sapiens.

1. protein serine/threonine kinase activity, enabled by TBK1 [PMID 25636800]
   input: STING1 [PMID 25636800]
   occurs in: cytosol [PMID 21813773]
   part of: activation of innate immune response [PMID 25636800]
   directly positively regulates (+) step 2 (STING1 signaling adaptor activity) [PMID 25636800]
2. signaling adaptor activity, enabled by STING1 [PMID 25636800]
   input: IRF3 [PMID 25636800]; TBK1 [PMID 25636800]
   occurs in: endoplasmic reticulum-Golgi intermediate compartment membrane [PMID 32690950]
   part of: cGAS/STING signaling pathway [PMID 25636800]
   small-molecule activator (+): 2'-3'-cGAMP(2-)
   directly positively regulates (+) step 3 (TBK1 protein serine/threonine kinase activity) [PMID 25636800]
3. protein serine/threonine kinase activity, enabled by TBK1 [PMID 25636800]
   input: IRF3 [PMID 25636800]
   occurs in: cytosol [PMID 21813773]
   part of: positive regulation of type I interferon production [PMID 25636800]
4. molecular function inhibitor activity, enabled by nucleosome [PMID 32911482, PMID 32912999]
   input: CGAS [PMID 32911482, PMID 32912999]
   occurs in: nucleus [PMID 31544964]
   part of: negative regulation of cGAS/STING signaling pathway [PMID 32911482, PMID 32912999]
   directly negatively regulates (-) step 5 (CGAS double-stranded DNA binding) [PMID 32911482, PMID 32912999]
5. double-stranded DNA binding, enabled by CGAS [PMID 32911482, PMID 32912999]
   occurs in: nucleus [PMID 31544964]
   part of: cGAS/STING signaling pathway [PMID 32911482, PMID 32912999]
   directly positively regulates (+) step 6 (CGAS molecular condensate scaffold activity) [PMID 32911482, PMID 32912999]
6. molecular condensate scaffold activity, enabled by CGAS [PMID 32911482, PMID 32912999]
   occurs in: nucleus [PMID 31544964]
   part of: cGAS/STING signaling pathway [PMID 32911482, PMID 32912999]
   directly positively regulates (+) step 7 (CGAS 2',3'-cyclic GMP-AMP synthase activity) [PMID 30842659, PMID 30842662]
7. 2',3'-cyclic GMP-AMP synthase activity, enabled by CGAS [PMID 32911482, PMID 32912999]
   occurs in: nucleus [PMID 31544964]
   output: 2'-3'-cGAMP(2-) [PMID 32911482]
   part of: cGAS/STING signaling pathway [PMID 32911482, PMID 32912999]

Gene products: CGAS, IRF3, STING1, TBK1

Model: cGAS-STING signaling in the nucleus (Human)